Ramalin
Rattus norvegicus, Comparative Toxicogenomics Database, MeSH C570208

Ramalin results in decreased expression of mRNA:
- Acta2 (PMID 30172374)

Ramalin results in increased expression of mRNA:
- Hmox1 (PMID 30172374)

Interactions in context:
- Ramalin inhibits the reaction [Dimethylnitrosamine results in increased expression of ACTA2 mRNA] (PMID 30172374)
- Ramalin inhibits the reaction [Dimethylnitrosamine results in increased expression of ACTA2 protein] (PMID 30172374)
- Ramalin inhibits the reaction [Dimethylnitrosamine results in decreased expression of HMOX1 protein] (PMID 30172374)
- Ramalin inhibits the reaction [Dimethylnitrosamine results in decreased expression of NFE2L2 protein] (PMID 30172374)
- Ramalin inhibits the reaction [Dimethylnitrosamine results in decreased expression of NQO1 protein] (PMID 30172374)

Effects on cell and tissue processes:
- Ramalin inhibits the reaction [[Dimethylnitrosamine affects collagen metabolic process] which results in increased abundance of Hydroxyproline], in Liver (PMID 30172374)
- Ramalin results in increased negative regulation of hepatic stellate cell activation, in Hepatic Stellate Cells, Cells, Cultured (PMID 30172374)
- Ramalin results in increased negative regulation of hepatic stellate cell proliferation, in Hepatic Stellate Cells, Cells, Cultured (PMID 30172374)
- Ramalin inhibits the reaction [[Dimethylnitrosamine affects response to oxidative stress] which results in increased abundance of Malondialdehyde], in Liver (PMID 30172374)
